One subsystem of iSF_1195, a genome-scale metabolic model of Shigella flexneri 2a str. 301: 1 reaction.

- H2O + Urocanate -> 4-Imidazolone-5-propanoate in the cytosol. Urocanase (EC 4.2.1.49), no gene assigned. Rhea 13103, 13101; KEGG R02914; MetaNetX MNXR105150. Closed in the default model.

Subsystem: Histidine metabolism